Pathway figure: Enrichment Kyoto Encyclopaedia of Genes and Genomes (KEGG) analysis of DEGs engaged in the Notch signaling pathway
Paper: Transcriptome, Spliceosome and Editome Expression Patterns of the Porcine Endometrium in Response to a Single Subclinical Dose of Salmonella Enteritidis Lipopolysaccharide. Lukasz Paukszto, et al. Int J Mol Sci. 2020 Jun;21(12):4217. PMC7352703, F4
Possible Homo sapiens genes, matched automatically to the figure's text: ATXN1L, CREBBP, EP300, NUMB, HES1, HES5, HEY, NCSTN, ATXN1
